EC 1.1.1.98: (R)-2-hydroxy-fatty-acid dehydrogenase (BRENDA)
Reaction: (R)-2-hydroxystearate + NAD+ = 2-Oxostearate + NADH + H+
Class: Oxidoreductases > Acting on the CH-OH group of donors > With NAD+ or NADP+ as acceptor
Synonyms: 2-hydroxy fatty acid oxidase, D-2-hydroxy fatty acid dehydrogenase, dehydrogenase, D-2-hydroxy fatty acid

Protein in Rattus norvegicus: studied in [Levis 1970]
Natural substrates and products in Rattus norvegicus: D-2-hydroxy fatty acid + NAD+ -> 2-keto fatty acid + NADH + H+ (intermediate product in the alpha-oxidation of normal and/or branched long-chain fatty acids) [Levis 1970]; D-2-hydroxystearate + NAD+ -> 2-oxostearate + NADH + H+ [Levis 1970]
Substrates and products in Rattus norvegicus: D-2-hydroxy fatty acid + NAD+ -> 2-keto fatty acid + NADH + H+ [Levis 1970]
Cofactors in Rattus norvegicus: NAD+ [Levis 1970]
Localisation in Rattus norvegicus: cytosol [Levis 1970]; microsome [Levis 1970]
Source tissue in Rattus norvegicus: kidney [Levis 1970]
pH optimum in Rattus norvegicus: 7.5 (assay at) [Levis 1970]
Temperature optimum in Rattus norvegicus: 37 °C (assay at) [Levis 1970]
Purification in Rattus norvegicus: partial [Levis 1970]

Protein in Homo sapiens: three different forms: HAOX1, HAOX2, HAOX3 [Jones 2000]
Localisation in Homo sapiens: peroxisome [Jones 2000]
Source tissue in Homo sapiens: kidney (HAOX2) [Jones 2000]; liver (HAOX1 and HAOX2) [Jones 2000]; pancreas (HAOX1 and, exclusively, HAOX3) [Jones 2000]
Variants in Homo sapiens: overexpression of HAOX1, HAOX2, HAOX3 in Escherichia coli strain DH10B as His-tagged proteins and in human skin fibroblasts GM5756-T cells as c-myc-tagged proteins [Jones 2000]
Cloning in Homo sapiens: three different genes, HAOX1, HAOX2, HAOX3, coding for 3 different 2-hydroxy acid oxidases, overexpression in Escherichia coli strain DH10B as His-tagged protein and in human skin fibroblasts GM5756-T cells as c-myc-tagged protein [Jones 2000]
Purification in Homo sapiens: His-tagged protein [Jones 2000]

References:
[Levis 1970] Levis, G.M. 2-Hydroxy fatty acid oxidases of rat kidney (1970), Biochem. Biophys. Res. Commun., 38, 470-477.
[Jones 2000] Jones, J.M.; Morrell, J.C.; Gould, S.J. Identification and characterization of HAOX1, HAOX2, and HAOX3, three human peroxisomal 2-hydroxy acid oxidases (2000), J. Biol. Chem., 275, 12590-12597.